Type: protein
Organism: Homo sapiens

Curated causal relations that act on it:
- serotonin (small molecule) up-regulates the activity of [this protein] by chemical activation.
  Evidence (PMID 25601315; Homo sapiens, neuron): Serotonin or 5-hydroxytryptamine (5-HT) remains one of the most widely studied chemical messengers. Serotonin produces a myriad of physiological effects in humans, mediated through 14 distinct receptor subtypes, of which 13 are G protein coupled receptors (GPCRs), and one ligand-gated cation channel
- serotonin(1+) (small molecule) up-regulates the activity of [this protein] by chemical activation.
  Evidence (PMID 31160049; Homo sapiens, HEK-293A cell; Ligand-GPCR dataset): Here we systematically quantified ligand-induced interactions between 148 GPCRs and all 11 unique G alpha subunit C-termini. For each receptor, we probed chimeric G alpha subunit activation via a transforming growth factor-alpha (TGF alpha) shedding response in HEK293 cells lacking endogenous Gq/11- and G12/13- signaling.   We defined positive coupling if any member of the subfamily scored LogRAi ≥ -1 and negative coupling if all of the members scored LogRAi < -1 (Figure 3A-B). ROC analysis gives AUC = 0.78 (Figure S4A) when considering high-confidence known coupling data and suggested a threshold of LogRAi ≥ -1.0 for defining true couplings.   The score associated to this interaction has a LogRAi ≥ -1.0.

Regulated entity: HTR4
Identifier: Q13639
Protein name: 5-hydroxytryptamine receptor 4